Organism: Homo sapiens
Source: PhosphoSitePlus regulatory sites

Modified sites with a known effect (1):
- T899 phosphorylation: SDPSGHLtGMVGTAL | domain Pkinase | function: protein stabilization; molecular association, regulation | process: apoptosis, induced; translation, induced | protein binding: ARRB1 (disrupted); ARRB2 (disrupted) | PMID 25589675; 36898579

Protein: EIF2AK4 (eukaryotic translation initiation factor 2 alpha kinase 4)
Protein type: EC 2.7.11.1; KINASE; Kinase, protein; Protein kinase, Other; Protein kinase, Ser/Thr (non-receptor); Translation
UniProt: Q9P2K8
